Candidate Homo sapiens genes, from OCR of the figure and alias matching: PC, PAH, FYCO1, PI3, IL1A, FIG4, PIKFYVE

Caption: Two phosphoinositide cycles regulate aspects of lysosome function. (A) Pathway of synthesis and consumption of PI3P, PI(3,5)P2, PI(4)P and PI(4,5)P2 from PA via PI. The relative abundance of the various lipid species is shown, alongside the main enzymes responsible for their synthesis and consumption. (B) Stress responses of lysosomes following extracellular or intracellular challenge are regulated in part by PI3P and PI(3,5)P2, with the former involved in fusion with other organelles and the latter in regulation of ion channels (shown in green). A second phosphoinositide cycle dependent on PI(4)P and PI(4,5)P2 was uncovered in the paper by , which regulates traffic from the lysosomes either in the form of vesicles or tubules (shown in blue, PI(4)P favouring vesicular intermediates). Recent work by Yu and colleagues has also suggested that these lipids regulate lysosome reformation during enhanced flux, also thought to proceed via a tubular intermediate favouring PI(4,5)P2 (shown in blue).
Paper: PIPing on lysosome tubes. Nicholas T Ktistakis, et al. EMBO J. 2013 Feb 6;32(3):315-317. PMC3567494, F1
Pathway figure: Two phosphoinositide cycles regulate aspects of lysosome function
